Kinetic measurements of one enzymatic reaction
Homo sapiens: Delta4-3-oxosteroid 5beta-reductase (EC 1.3.1.3), AKR1D1 (P51857). Source: Crystal structure of human liver Delta4-3-ketosteroid 5beta-reductase (AKR1D1) and implications for substrate binding and catalysis (PMID 18407998).
  - forward direction; tissue liver; rate law Uncompetitive substrate inhibition; recombinant; pH 6, 37 °C; Vmax 9.167e-12 ± 2.167e-12 mol/s, concentration(unknown compound) 7.8e-08 M, Km(Testosterone) 2.7e-06 ± 1.21e-06 M, Ki(Testosterone) 1.445e-05 ± 5.84e-06 M, concentration(NADPH) 1.5e-05 M, concentration(Testosterone) 1e-06 to 4e-05 M
Homo sapiens: Delta4-3-oxosteroid 5beta-reductase (EC 1.3.1.3), AKR1D1 (P51857). Source: Inhibition of human steroid 5beta-reductase (AKR1D1) by finasteride and structure of the enzyme-inhibitor complex (PMID 19515843).
  - forward direction; inhibited by Finasteride; rate law Competitive inhibition; recombinant; pH 6, 37 °C; concentration(NADPH) 0.0002 M, concentration(Testosterone) 0 to 1e-05 M, concentration(Finasteride) 0 to 2e-05 M, Ki(Finasteride) 2.1e-06 M
Mus musculus: With NAD(+) or NADP(+) as acceptor (EC 1.1.1), Akr1c21 (Q91WR5). Source: Mouse liver dihydrodiol dehydrogenases. Identity of the predominant and a minor form with 17 beta-hydroxysteroid dehydrogenase and aldehyde reductase (PMID 3276326).
  - reverse direction; tissue liver; pH 10, 25 °C; Vmax 5.283e-05 mol s^-1 g^-1, concentration(NADP+) 0.00025 M, Km(5beta-Androstane-17beta-ol-3-one) 7e-06 M
Rattus norvegicus: Delta4-3-oxosteroid 5beta-reductase (EC 1.3.1.3).
  - forward direction; rate law Michaelis-Menten; pH 7.4, 25 °C; concentration(NADPH) 0.0001 M, kcat 0.02083 s^-1, Km(Testosterone) 2.4e-06 M, concentration(Testosterone) 6e-06 to 2.5e-05 M

Reaction: H+ + NADPH + Testosterone <-> NADP+ + 5beta-Androstane-17beta-ol-3-one (SABIO-RK)
MetaNetX Reaction: MNXR147677
Rhea Reaction: 46636